Relations of Homo sapiens APTX in PhosphoSitePlus, through Pathway Commons

APTX has its phosphorylation controlled by PRKCG [PMID 19561170].